Organism: Homo sapiens
Source: DisGeNet, disease

Members (3):
ABCC6, XYLT1, XYLT2

Category: PXE, MODIFIER OF SEVERITY OF